One lipid class (a kind of N-acetyl-beta-D-galactosaminyl-(1->4)-[alpha-N-glycoloylneuraminosyl-(2->3)]-beta-D-galactosyl-(1->3)-N-acetyl-beta-D-galactosaminyl-(1->4)-[N-acetyl-alpha-neuraminosyl-(2->3)]-beta-D-galactosyl-(1->4)-beta-D-glucosyl-(11')-ceramide(2-)), from SwissLipids.
SMILES: [C@@]1(O[C@H]2[C@H]([C@H](O[C@H]([C@@H]2O)O[C@@H]3[C@H](O[C@@H](OC[C@@H]([C@@H](CCCCCCCCCCCCCCCCC)O)NC(=O)*)[C@@H]([C@H]3O)O)CO)CO)O[C@H]4[C@@H]([C@H]([C@@H](O)[C@H](O4)CO)O[C@@H]5O[C@@H]([C@@H]([C@@H]([C@H]5O)O[C@]6(O[C@]([C@@H]([C@H](C6)O)NC(CO)=O)([C@@H]([C@@H](CO)O)O)[H])C([O-])=O)O[C@H]7[C@@H]([C@H]([C@@H](O)[C@H](O7)CO)O)NC(C)=O)CO)NC(C)=O)(O[C@]([C@H](NC(=O)C)[C@H](C1)O)([C@@H]([C@H](O)CO)O)[H])C([O-])=O

Name of this entry: Ganglioside GalNAc-GD1a(NeuGc/NeuAc)(d20:0).